Diethylstilbestrol
Bos taurus, Comparative Toxicogenomics Database, MeSH D004054

Interactions in context:
- ATP5PO protein binds to Diethylstilbestrol (PMID 10096774)
